Reactions with no subsystem in Vibrio vulnificus (part 2 of 2)
Subsystem of Kim2011 - the genome scale reconstruction of the Vibrio vulnificus metabolic network - VvuMBEL943 (BioModels BIOMD0000001064), a genome-scale metabolic model of Vibrio vulnificus. It holds 943 reactions.

reaction | equation | compartment | EC | gene rule | PMID
R905 | PROxt + ATP → PRO + ADP + PI | cell | - | - | -
R906 | PROxt + Hxt → PRO | cell | - | - | -
R613 | MCB + PPAC → a_2HPP + VB12 | cell | - | - | -
R615 | AHSER + SCYS → SLLCT + AC | cell | - | - | -
R616 | SHSER + SCYS → SLLCT + SUCC | cell | - | - | -
R492 | ACCOA + OIVAL → COA + IPPMAL | cell | - | - | -
R493 | IPPMAL ⇌ CBHCAP | cell | - | - | -
R494 | CBHCAP + NAD → NADH + OICAP | cell | - | - | -
R495 | OICAP → a_4MOP + CO2 | cell | - | - | -
R759 | FTHF ⇌ Formate + THF | cell | - | - | -
R147 | Formate + NAD → CO2 + NADH | cell | - | - | -
R157 | OBUT + COA ⇌ PPACOA + Formate | cell | - | - | -
R825 | Formate → FORMATExt | cell | - | - | -
R154 | PPA + COA ⇌ AMP + PPACOA | cell | - | - | -
R156 | PPACOA + PI ⇌ PROPIONYLP + COA | cell | - | - | -
R155 | PROPANOATE + ATP ⇌ PROPIONYLP + ADP | cell | - | - | -
R160 | a_2MCIT + COA ⇌ PPACOA + OA | cell | - | - | -
R138 | OA → PYR + CO2 | cell | - | - | -
R805 | 0.163 COA + 0.159 FAD + 0.274 FMN + 0.405 MK + 0.188 NAD + 0.168 NADP + 0.739 PYRDX + 0.281 THF → CAV | cell | - | - | -
R358 | dUMP + METTHF → DHF + DTMP | cell | - | - | -
R742 | DHF + NADH → NAD + THF | cell | - | - | -
R743 | DHF + NAD ⇌ FL + NADH | cell | - | - | -
R744 | DHF + NADP ⇌ FL + NADPH | cell | - | - | -
R745 | FL + NADH → THF + NAD | cell | - | - | -
R746 | FL + NADPH → THF + NADP | cell | - | - | -
R758 | dUMP + METTHF ⇌ DHF + DTMP | cell | - | - | -
R350 | DTMP + ATP ⇌ DTDP + ADP | cell | - | - | -
R351 | DTDP + ATP ⇌ DTTP + ADP | cell | - | - | -
R374 | DTTP + CYTD → DTDP + CMP | cell | - | - | -
R375 | DTTP + URI → DTDP + UMP | cell | - | - | -
R387 | DTMP → DT + PI | cell | - | - | -
R349 | DT + ATP → ADP + DTMP | cell | - | - | -
R360 | DT + PI → TM + DR1P | cell | - | - | -
R390 | a_5MC ⇌ TM + NH3 | cell | - | - | -
R713 | OIVAL + METTHF → DHPANT + THF | cell | - | - | -
R714 | DHPANT + NADPH → NADP + PANT | cell | - | - | -
R715 | PANT + bALA + ATP → AMP + PPi + PNTO | cell | - | - | -
R716 | PNTO + ATP → ADP + a_4PPNTO | cell | - | - | -
R754 | METTHF + NADP ⇌ METHF + NADPH | cell | - | - | -
R752 | METHF → FTHF | cell | - | - | -
R755 | METHF ⇌ FTHF | cell | - | - | -
R753 | METHF → a_5FTHF | cell | - | - | -
R756 | METTHF + NADPH → MTHF + NADP | cell | - | - | -
R757 | METTHF + FADH2 ⇌ MTHF + FAD | cell | - | - | -
R702 | NAC + PRPP → NACN + PPi | cell | - | - | -
R699 | NACN → NACD + PI | cell | - | - | -
R701 | NACD + ATP → NACN + ADP | cell | - | - | -
R703 | NACN + ATP → PPi + NAAD | cell | - | - | -
R704 | NAAD + ATP + GLN → NAD + AMP + PPi + GLU | cell | - | - | -
R606 | a_5MTA + SPRM → SAMA + SPRMD | cell | - | - | -
R860 | ARG + Hxt ⇌ ARGxt | cell | - | - | -
R861 | ARGxt + ATP → ARG + ADP + PI | cell | - | - | -
R862 | ARGxt + Hxt → ARG | cell | - | - | -
R834 | SUCCxt + Hxt → SUCC | cell | - | - | -
R498 | ATP + VAL + TRNAVAL → AMP + PPi + VALTRNAVAL | cell | - | - | -
R920 | VAL + Hxt ⇌ VALxt | cell | - | - | -
R921 | VALxt + ATP → VAL + ADP + PI | cell | - | - | -
R922 | VALxt + Hxt → VAL | cell | - | - | -
R667 | THMP + ATP ⇌ THMPP + ADP | cell | - | - | -
R488 | OBUT + a_2HETPP → ABUT + THMPP | cell | - | - | -
R489 | ABUT + NADPH → NADP + DHMP | cell | - | - | -
R490 | DHMP → a_3MOP | cell | - | - | -
R794 | SHCHC → OSB | cell | - | - | -
R795 | OSB + ATP + COA → AMP + PPi + OSBCOA | cell | - | - | -
R796 | OSBCOA → DHN + COA | cell | - | - | -
R797 | DHN + OPP → PPi + CO2 + DMK | cell | - | - | -
R799 | DHN + PPP → a_2P14NQ + CO2 + PPi | cell | - | - | -
R800 | a_2P14NQ + SAM → PQ + SAH | cell | - | - | -
R682 | PHT → a_4HLT + PI | cell | - | - | -
R683 | PHT + NAD → a_3A2OP + NADH + CO2 | cell | - | - | -
R684 | a_3A2OP + DX5P → P5P + PI | cell | - | - | -
R686 | P5P → PYRDX + PI | cell | - | - | -
R685 | PYRDX + ATP → P5P + ADP | cell | - | - | -
R687 | P5P + O2 → PL5P + H2O2 | cell | - | - | -
R688 | PL5P → PL + PI | cell | - | - | -
R689 | PL + ATP → PL5P + ADP | cell | - | - | -
R693 | PYRDX + O2 ⇌ PL + H2O2 | cell | - | - | -
R694 | PL + O2 + NH3 ⇌ PDLA + H2O2 | cell | - | - | -
R691 | PDLA + ATP → PDLA5P + ADP | cell | - | - | -
R690 | PDLA5P + O2 → PL5P + NH3 + H2O2 | cell | - | - | -
R692 | PDLA5P → PDLA + PI | cell | - | - | -
R589 | ATP + TYR + TRNATYR → AMP + PPi + TRYTRNATYR | cell | - | - | -
R917 | TYR + Hxt ⇌ TYRxt | cell | - | - | -
R918 | TYRxt + ATP → TYR + ADP + PI | cell | - | - | -
R919 | TYRxt + Hxt → TYR | cell | - | - | -
R357 | URA + R5P ⇌ PURI5P | cell | - | - | -
R448 | OAHSER + H2S → HCYS + AC | cell | - | - | -
R545 | HISOLP → PI + HISOL | cell | - | - | -
R546 | HISOL + 2 NAD → HIS + 2 NADH | cell | - | - | -
R547 | HIS + SAM → NMHIS + SAH | cell | - | - | -
R548 | ATP + HIS + TRNAHIS → AMP + PPi + HISTRNAHIS | cell | - | - | -
R549 | HIS → UC + NH3 | cell | - | - | -
R550 | UC → a_4I5P | cell | - | - | -
R551 | a_4I5P → NFGLU | cell | - | - | -
R552 | NFGLU → GLU + FA | cell | - | - | -
R885 | HIS + Hxt ⇌ HISxt | cell | - | - | -
R886 | HISxt + ATP → HIS + ADP + PI | cell | - | - | -
R887 | HISxt + Hxt → HIS | cell | - | - | -
R560 | PHPYR + O2 → a_2HPA + CO2 | cell | - | - | -
R505 | SDAPIM → DAPIM + SUCC | cell | - | - | -
R506 | DAPIM ⇌ MDAPIM | cell | - | - | -
R507 | MDAPIM → LYS + CO2 | cell | - | - | -
R508 | ATP + LYS + TRNALYS → AMP + PPi + LYSTRNA | cell | - | - | -
R894 | LYS + Hxt ⇌ LYSxt | cell | - | - | -
R896 | LYSxt + ATP → LYS + ADP + PI | cell | - | - | -
R895 | LYS + Hxt → LYSxt | cell | - | - | -
R897 | LYSxt + Hxt → LYS | cell | - | - | -
R556 | a_4HPP + O2 → HOMOGEN + CO2 | cell | - | - | -
R537 | HYDROXYAKG → PYR + GLX | cell | - | - | -
R497 | ATP + LEU + TRNALEU → AMP + PPi + LEUTRNA | cell | - | - | -
R891 | LEU + Hxt ⇌ LEUxt | cell | - | - | -
R892 | LEUxt + ATP → LEU + ADP + PI | cell | - | - | -
R893 | LEUxt + Hxt → LEU | cell | - | - | -
R499 | ATP + ILE + TRNAILE → AMP + PPi + ILETRNAILE | cell | - | - | -
R888 | ILE + Hxt ⇌ ILExt | cell | - | - | -
R889 | ILExt + ATP → ILE + ADP + PI | cell | - | - | -
R890 | ILExt + Hxt → ILE | cell | - | - | -
R423 | a_3PSER → PI + SER | cell | - | - | -
R432 | SER → PYR + NH3 | cell | - | - | -
R437 | ATP + SER + TRNASER → AMP + PPi + SERTRNASER | cell | - | - | -
R468 | SER → a_2AA | cell | - | - | -
R582 | SER + indol → TRP | cell | - | - | -
R562 | TRP → indol + PYR + NH3 | cell | - | - | -
R583 | indol + G3P ⇌ IGP | cell | - | - | -
R563 | ATP + TRP + TRNATRP → AMP + PPi + TRPTRNATRP | cell | - | - | -
R914 | TRP + Hxt ⇌ TRPxt | cell | - | - | -
R915 | TRPxt + ATP → TRP + ADP + PI | cell | - | - | -
R916 | TRPxt + Hxt → TRP | cell | - | - | -
R908 | SER + Hxt ⇌ SERxt | cell | - | - | -
R909 | SERxt + ATP → SER + ADP + PI | cell | - | - | -
R910 | SERxt + Hxt → SER | cell | - | - | -
R336 | CAP + ASP → CAASP + PI | cell | - | - | -
R337 | CAASP ⇌ DOROA | cell | - | - | -
R407 | ATP + ASP + TRNAASP → AMP + PPi + ASPTRNAASP | cell | - | - | -
R410 | ASP + ATP + GLN → GLU + ASN + AMP + PPi | cell | - | - | -
R409 | ATP + ASN + TRNAASN → AMP + PPi + ASNTRNAASN | cell | - | - | -
R411 | ASN → ASP + NH3 | cell | - | - | -
R413 | ASP → bALA + CO2 | cell | - | - | -
R415 | ASP + ATP → ADP + BASP | cell | - | - | -
R416 | BASP + NADPH → NADP + PI + ASPSA | cell | - | - | -
R417 | ASPSA + NADH ⇌ NAD + HSER | cell | - | - | -
R418 | ASPSA + NADPH ⇌ NADP + HSER | cell | - | - | -
R419 | HSER + ATP → ADP + PHSER | cell | - | - | -
R420 | PHSER → THR + PI | cell | - | - | -
R428 | THR + NAD → a_2A3OB + NADH | cell | - | - | -
R434 | THR → OBUT + NH3 | cell | - | - | -
R436 | ATP + THR + TRNATHR → AMP + PPi + THRTRNATHR | cell | - | - | -
R911 | THR + Hxt ⇌ THRxt | cell | - | - | -
R912 | THRxt + ATP → THR + ADP + PI | cell | - | - | -
R913 | THRxt + Hxt → THR | cell | - | - | -
R443 | HSER + SUCCOA ⇌ OSLHSER + COA | cell | - | - | -
R446 | OSLHSER → SUCC + OBUT + NH3 | cell | - | - | -
R923 | HSER + Hxt ⇌ HSERxt | cell | - | - | -
R696 | ASP + O2 → IASP + H2O2 | cell | - | - | -
R866 | ASP + Hxt ⇌ ASPxt | cell | - | - | -
R867 | ASPxt + ATP → ASP + ADP + PI | cell | - | - | -
R868 | ASPxt + Hxt → ASP | cell | - | - | -
R863 | ASN + Hxt ⇌ ASNxt | cell | - | - | -
R864 | ASNxt + ATP → ASN + ADP + PI | cell | - | - | -
R865 | ASNxt + Hxt → ASN | cell | - | - | -
R705 | NAC + R1P → PI + NACD | cell | - | - | -
R242 | NADH + DGLYCERATE ⇌ T3 + NAD | cell | - | - | -
R810 | GLCxt + PEP → G6P + PYR | cell | - | - | -
R035 | G6P + NADP → D6PGL + NADPH | cell | - | - | -
R037 | D6PGL → D6PGC | cell | - | - | -
R052 | D6PGC → KDPG | cell | - | - | -
R049 | KDPG → PYR + G3P | cell | - | - | -
R036 | G6P + NAD → D6PGL + NADH | cell | - | - | -
R815 | MNTxt + PEP → MNT1P + PYR | cell | - | - | -
R064 | MNT1P + NAD → F6P + NADH | cell | - | - | -
R816 | NAGAxt + PEP → NAGA6P + PYR | cell | - | - | -
R817 | SUCxt + PEP → SUC6P + PYR | cell | - | - | -
R818 | TRExt + PEP → TRE6P + PYR | cell | - | - | -
R102 | TRE6P → GLC + G6P | cell | - | - | -
R662 | AIR → AHM | cell | - | - | -
R663 | AHM + ATP → AHMP + ADP | cell | - | - | -
R664 | AHMP + ATP → AHMPP + ADP | cell | - | - | -
R665 | THZP + AHMPP → THMP + PPi | cell | - | - | -
R666 | THMP ⇌ THIAMIN + PI | cell | - | - | -
R344 | UTP + GLN + ATP → GLU + CTP + ADP + PI | cell | - | - | -
R122 | CTP + NANEU ⇌ PPi + CMPNANEU | cell | - | - | -
R123 | CTP + NGNEU ⇌ PPi + CMPNGNEU | cell | - | - | -
R346 | CDP + ATP ⇌ CTP + ADP | cell | - | - | -
R803 | 2.023 ATP + 0.946 GTP + 0.696 CTP + 0.675 UTP → 1.25 ADP + 1.25 PI + 3.09 PPi + RNA | cell | - | - | -
R399 | GLN + 2 ATP + CO2 → GLU + CAP + 2 ADP + PI | cell | - | - | -
R402 | ATP + GLN + TRNAGLN → AMP + PPi + GTRNA | cell | - | - | -
R760 | GTRNA + NADPH → GSA + NADP | cell | - | - | -
R761 | GSA → ALAV | cell | - | - | -
R762 | 2 ALAV → PBG | cell | - | - | -
R763 | 4 PBG → HMB + 4 NH3 | cell | - | - | -
R764 | HMB → UPRG | cell | - | - | -
R765 | 2 SAM + UPRG → 2 SAH + PC2 | cell | - | - | -
R766 | PC2 + NAD → NADH + SHCL | cell | - | - | -
R767 | SHCL → SHEME | cell | - | - | -
R768 | UPRG → 4 CO2 + CPP | cell | - | - | -
R769 | CPP + 2 SAM → PPHG + 2 CO2 + 2 MET + 2 DA | cell | - | - | -
R289 | DA ⇌ DIN + NH3 | cell | - | - | -
R296 | DIN + PI → HYXN + DR1P | cell | - | - | -
R294 | dAMP ⇌ DA + PI | cell | - | - | -
R771 | 1.5 O2 + PPHG → PPIX | cell | - | - | -
R772 | PPIX → PTH | cell | - | - | -
R770 | CPP + O2 → PPHG + 2 CO2 | cell | - | - | -
R624 | GLN → GLU + NH3 | cell | - | - | -
R736 | CHOR + GLN → ADCHOR + GLU | cell | - | - | -
R737 | ADCHOR → PYR + PABA | cell | - | - | -
R738 | PABA + AHHMD → PPi + DHPT | cell | - | - | -
R739 | PABA + AHHMP → DHPT | cell | - | - | -
R774 | ACDA + 4 GLN + 4 ATP → ACHA + 4 GLU + 4 PI + 4 ADP | cell | - | - | -
R775 | ACHA + a_1AP2O → ADCBA | cell | - | - | -
R777 | ADCBA + ATP → ADCBAP + ADP | cell | - | - | -
R779 | ADCBAP + GTP → AGDPCBA + PPi | cell | - | - | -
R778 | ADCBA + GTP → ADCBAP + GDP | cell | - | - | -
R776 | ACHA + D1AP2OOP + ATP → ADCBAP + ADP + PI | cell | - | - | -
R874 | GLN + Hxt ⇌ GLNxt | cell | - | - | -
R875 | GLNxt + ATP → GLN + ADP + PI | cell | - | - | -
R876 | GLNxt + Hxt → GLN | cell | - | - | -
R171 | SUCCSA + NAD → SUCC + NADH | cell | - | - | -
R172 | SUCCSA + NADP → SUCC + NADPH | cell | - | - | -
R176 | a_3OPP + COA + NAD → ACCOA + CO2 + NADH | cell | - | - | -
R826 | FUMxt + Hxt → FUM | cell | - | - | -
R830 | MALxt + Hxt → MAL | cell | - | - | -
R833 | SLACxt + Hxt → SLAC | cell | - | - | -
R839 | ATP ⇌ Hxt + ADP + PI | cell | - | - | -
R853 | SLFxt + Hxt → SLF | cell | - | - | -
R873 | DGLUxt + Hxt → DGLU | cell | - | - | -
R901 | PHE + Hxt ⇌ PHExt | cell | - | - | -
R902 | PHExt + ATP → PHE + ADP + PI | cell | - | - | -
R586 | ATP + PHE + TRNAPHE → AMP + PPi + PHETRNAPHE | cell | - | - | -
R591 | THBPT + PHE + O2 → DHBPT + TYR | cell | - | - | -
R749 | DHBPT + NADH ⇌ THBPT + NAD | cell | - | - | -
R750 | DHBPT + NADPH ⇌ THBPT + NADP | cell | - | - | -
R903 | PHExt + Hxt → PHE | cell | - | - | -
R929 | CHOLINExt + Hxt → Choline | cell | - | - | -
R931 | ADNxt + Hxt → ADN | cell | - | - | -
R932 | CYTDxt + Hxt → CYTD | cell | - | - | -
R366 | ATP + CYTD → ADP + CMP | cell | - | - | -
R378 | GTP + CYTD → GDP + CMP | cell | - | - | -
R380 | ITP + CYTD → IDP + CMP | cell | - | - | -
R303 | IDP + ATP ⇌ ITP + ADP | cell | - | - | -
R381 | ITP + URI → IDP + UMP | cell | - | - | -
R382 | UTP + CYTD → UDP + CMP | cell | - | - | -
R393 | CYTD → URI + NH3 | cell | - | - | -
R379 | GTP + URI → GDP + UMP | cell | - | - | -
R383 | UTP + URI → UDP + UMP | cell | - | - | -
R395 | URI + PI ⇌ URA + R1P | cell | - | - | -
R706 | NAM + R1P → PI + NAMD | cell | - | - | -
R933 | DAxt + Hxt → DA | cell | - | - | -
R934 | DCxt + Hxt → DC | cell | - | - | -
R392 | DC → DU + NH3 | cell | - | - | -
R355 | DU + ATP → dUMP + ADP | cell | - | - | -
R359 | DU + PI → URA + DR1P | cell | - | - | -
R935 | DGxt + Hxt → DG | cell | - | - | -
R936 | DTxt + Hxt → DT | cell | - | - | -
R937 | DUxt + Hxt → DU | cell | - | - | -
R938 | GSNxt + Hxt → GSN | cell | - | - | -
R939 | URIxt + Hxt → URI | cell | - | - | -
R940 | CTxt + Hxt → CT | cell | - | - | -
R391 | CT → URA + NH3 | cell | - | - | -
R941 | XANxt + Hxt → XAN | cell | - | - | -
R942 | URAxt + Hxt → URA | cell | - | - | -
R851 | PIxt + ATP → 2 PI + ADP | cell | - | - | -
R930 | GLxt ⇌ GL | cell | - | - | -
R077 | MELT ⇌ SOT + GLAC | cell | - | - | -
R180 | FADH2 + UQ → FAD + UQH2 | cell | - | - | -
R644 | S7P → DGDMH7P | cell | - | - | -
R645 | ATP + DGDMH7P → ADP + DGDMH17BP | cell | - | - | -
R646 | DGDMH17BP → DGDMH1P + PI | cell | - | - | -
R647 | ATP + DGDMH1P → PPi + ADPDGDMHEP | cell | - | - | -
R648 | ADPDGDMHEP → ADPHEP | cell | - | - | -
R672 | RL5P → DB4P + Formate | cell | - | - | -
R673 | DB4P + A6RP → D8RL + PI | cell | - | - | -
R674 | 2 D8RL → RIBFLAV + A6RP | cell | - | - | -
R675 | RIBFLAV + ATP → FMN + ADP | cell | - | - | -
R676 | FMN + ATP → FAD + PPi | cell | - | - | -
R677 | FMN → RIBFLAV + PI | cell | - | - | -
R133 | ACETYLP → AC + PI | cell | - | - | -
R219 | C140 + 7 COA + 6 FAD + 6 NAD + ATP → 7 ACCOA + 6 FADH2 + 6 NADH + AMP + PPi | cell | - | - | -
R220 | C150 + 7 COA + 6 FAD + 6 NAD + ATP → 6 ACCOA + PPACOA + 6 FADH2 + 6 NADH + AMP + PPi | cell | - | - | -
R221 | C160 + 8 COA + 7 FAD + 7 NAD + ATP → 8 ACCOA + 7 FADH2 + 7 NADH + AMP + PPi | cell | - | - | -
R222 | C161 + 8 COA + 7 FAD + 7 NAD + ATP → 8 ACCOA + 7 FADH2 + 7 NADH + AMP + PPi | cell | - | - | -
R223 | C180 + 9 COA + 8 FAD + 8 NAD + ATP → 9 ACCOA + 8 FADH2 + 8 NADH + AMP + PPi | cell | - | - | -
R224 | C181 + 9 COA + 8 FAD + 8 NAD + ATP → 9 ACCOA + 8 FADH2 + 8 NADH + AMP + PPi | cell | - | - | -
R262 | PS → PE + CO2 | cell | - | - | -
R263 | PE → a_2AG3PE + 0.052 C120 + 0.182 C140 + 0.05 C150 + 0.39 C160 + 0.24 C161 + 0.01 C180 + 0.076 C181 | cell | - | - | -
R208 | PPAACP + 6 MALACP + 11 NADPH → 11 NADP + C151ACP + 6 CO2 + 6 ACP | cell | - | - | -
R211 | PPAACP + 7 MALACP + 14 NADPH → 14 NADP + C170ACP + 7 CO2 + 7 ACP | cell | - | - | -
R212 | PPAACP + 7 MALACP + 13 NADPH → 13 NADP + C171ACP + 7 CO2 + 7 ACP | cell | - | - | -
R215 | PPAACP + 8 MALACP + 16 NADPH → 16 NADP + C190ACP + 8 CO2 + 8 ACP | cell | - | - | -
R216 | PPAACP + 8 MALACP + 15 NADPH → 15 NADP + C191ACP + 8 CO2 + 8 ACP | cell | - | - | -
R204 | ACACP + 5 MALACP + 10 NADPH → 10 NADP + C120ACP + 5 CO2 + 5 ACP | cell | - | - | -
R206 | ACACP + 6 MALACP + 12 NADPH → 12 NADP + C140ACP + 6 CO2 + 6 ACP | cell | - | - | -
R633 | UDPG2A + C140ACP → ACP + UDPG23A | cell | - | - | -
R634 | UDPG23A → UMP + LIPX | cell | - | - | -
R635 | LIPX + UDPG23A → UDP + DISAC1P | cell | - | - | -
R636 | DISAC1P + ATP → ADP + LIPIV | cell | - | - | -
R209 | ACACP + 7 MALACP + 14 NADPH → 14 NADP + C160ACP + 7 CO2 + 7 ACP | cell | - | - | -
R210 | ACACP + 7 MALACP + 13 NADPH → 13 NADP + C161ACP + 7 CO2 + 7 ACP | cell | - | - | -
R213 | ACACP + 8 MALACP + 16 NADPH → 16 NADP + C180ACP + 8 CO2 + 8 ACP | cell | - | - | -
R214 | ACACP + 8 MALACP + 15 NADPH → 15 NADP + C181ACP + 8 CO2 + 8 ACP | cell | - | - | -
R217 | ACACP + 9 MALACP + 18 NADPH → 18 NADP + C200ACP + 9 CO2 + 9 ACP | cell | - | - | -
R632 | UDPG2AA → UDPG2A + AC | cell | - | - | -
R116 | ATP + NADMA → ADP + NADMA6P | cell | - | - | -
R241 | a_3PG + ADP ⇌ DGLYCERATE + ATP | cell | - | - | -
R421 | a_3PG + NAD → NADH + PHP | cell | - | - | -
R013 | a_13PDG + ADP → a_3PG + ATP | cell | - | - | -
R577 | CHOR + NH3 → AN + PYR | cell | - | - | -
R584 | CHOR ⇌ PHEN | cell | - | - | -
R585 | PHEN → CO2 + PHPYR | cell | - | - | -
R587 | PHEN + NAD → a_4HPP + CO2 + NADH | cell | - | - | -
R783 | CHOR ⇌ ICHOR | cell | - | - | -
R679 | E4P + NAD ⇌ ER4P + NADH | cell | - | - | -
R680 | ER4P + NAD ⇌ OHB + NADH | cell | - | - | -
R047 | DRIB + ATP → DR5P + ADP | cell | - | - | -
R050 | KDG + ATP → KDPG + ADP | cell | - | - | -
R053 | DGALAC → DTAGA | cell | - | - | -
R054 | KDG + NAD ⇌ DDOH + NADH | cell | - | - | -
R055 | KDG ⇌ DMAN | cell | - | - | -
R056 | DMAN + NAD ⇌ DFRUC + NADH | cell | - | - | -
R057 | DGLUC ⇌ DFRUC | cell | - | - | -
R062 | MAN6P ⇌ MAN1P | cell | - | - | -
R063 | GTP + MAN1P ⇌ PPi + GDPMAN | cell | - | - | -
R065 | F2P ⇌ FRU + PI | cell | - | - | -
R066 | S6P + NADP ⇌ SB1P + NADPH | cell | - | - | -
R073 | STACHYOSE → RAF + GLAC | cell | - | - | -
R072 | RAF → GLAC + SUC | cell | - | - | -
R100 | SUC → GLC + FRU | cell | - | - | -
R078 | GALACTINOL → MI + GLAC | cell | - | - | -
R079 | G6GG → GLAC + MELI | cell | - | - | -
R080 | LACT → GLAC + GLC | cell | - | - | -
R081 | LACT + PI → L6P | cell | - | - | -
R083 | T6P + ATP ⇌ T16B + ADP | cell | - | - | -
R085 | DGLUCL + NAD ⇌ DGLUCA + NADH | cell | - | - | -
R087 | a_3DG6P → LXYLULOSE5P + CO2 | cell | - | - | -
R086 | LXYLULOSE5P → LRIBULOSE5P | cell | - | - | -
R088 | a_2D3DDX + NAD ⇌ a_5H24DP + NADH | cell | - | - | -
R101 | CB → 2 bDGLC | cell | - | - | -
R103 | STA → DEXTRIN | cell | - | - | -
R125 | DTDPGLU + 2 NADP → DTDPDGLUC + 2 NADPH | cell | - | - | -
R126 | DTDPGLU ⇌ DTDPGLAC | cell | - | - | -
R150 | a_2PPG → GLYCOLATE + PI | cell | - | - | -
R838 | GLYCOLATExt ⇌ GLYCOLATE | cell | - | - | -
R152 | a_3HPCOA ⇌ PPCOA | cell | - | - | -
R153 | ATP + PROPANOATE ⇌ PPi + PPA | cell | - | - | -
R158 | a_2HBA + NAD → OBUT + NADH | cell | - | - | -
R159 | a_2P1A + NAD → PPN + NADH | cell | - | - | -
R167 | a_3HBCOA ⇌ R3HBCOA | cell | - | - | -
R168 | a_3HBCOA ⇌ CCOA | cell | - | - | -
R170 | a_1BOH + NAD ⇌ Butanal + NADH | cell | - | - | -
R169 | Butanal + COA + NAD → C040COA + NADH | cell | - | - | -
R174 | a_3H3MGCOA → ACCOA + AAC | cell | - | - | -
R175 | a_3B1A + NAD → a_3BUT + NADH | cell | - | - | -
R182 | PPi → 2 PI | cell | - | - | -
R185 | CO2 → H2CO3 | cell | - | - | -
R196 | SELT + 3 NADP → SELD + 3 NADPH | cell | - | - | -
R235 | a_3H3MGCOA + 2 NADPH → MVLN + COA + 2 NADP | cell | - | - | -
R247 | TGL → DGR + 0.052 C120 + 0.182 C140 + 0.05 C150 + 0.39 C160 + 0.24 C161 + 0.01 C180 + 0.076 C181 | cell | - | - | -
R246 | DGR → AGL + 0.052 C120 + 0.182 C140 + 0.05 C150 + 0.39 C160 + 0.24 C161 + 0.01 C180 + 0.076 C181 | cell | - | - | -
R256 | DGR + ATP → ADP + PA | cell | - | - | -
R257 | PC → a_2AG3PC + 0.052 C120 + 0.182 C140 + 0.05 C150 + 0.39 C160 + 0.24 C161 + 0.01 C180 + 0.076 C181 | cell | - | - | -
R258 | G3PC → Choline + GL3P | cell | - | - | -
R264 | G3PE → ETHA + GL3P | cell | - | - | -
R284 | a_23cAMP → a_3AMP | cell | - | - | -
R285 | a_23cGMP → a_3GMP | cell | - | - | -
R291 | AMP → ADN + PI | cell | - | - | -
R300 | ATP → cAMP + PPi | cell | - | - | -
R301 | GTP → cGMP + PPi | cell | - | - | -
R304 | ATP + DIDP ⇌ ADP + dITP | cell | - | - | -
R319 | ATP + GTP → pppGpp + AMP | cell | - | - | -
R334 | pppGpp ⇌ ppGpp + PI | cell | - | - | -
R320 | ppGpp ⇌ GDP + PPi | cell | - | - | -
R321 | ATP + AMP ⇌ 2 ADP | cell | - | - | -
R325 | GDP + ATP ⇌ GTP + ADP | cell | - | - | -
R328 | ARIB → AMP + R5P | cell | - | - | -
R335 | AppppA → 2 ADP | cell | - | - | -
R343 | UDP + ATP ⇌ UTP + ADP | cell | - | - | -
R345 | ATP + UTP + NH3 → ADP + PI + CTP | cell | - | - | -
R352 | CMP + ATP ⇌ ADP + CDP | cell | - | - | -
R385 | CMP → CYTD + PI | cell | - | - | -
R386 | dCMP → DC + PI | cell | - | - | -
R388 | a_23cCMP → a_3CMP | cell | - | - | -
R389 | a_23cUMP → a_3UMP | cell | - | - | -
R394 | dCMP → dUMP + NH3 | cell | - | - | -
R414 | CNS → bALA + HIS | cell | - | - | -
R440 | BAL + FAD → FADH2 + BETAINE | cell | - | - | -
R441 | BAL + NAD → BETAINE + NADH | cell | - | - | -
R459 | CYST → PYR + NH3 + TCYS | cell | - | - | -
R462 | MPYR + NADH → a_3MLAC + NAD | cell | - | - | -
R470 | HIBUT + NAD → a_3OPP + NADH | cell | - | - | -
R471 | S3MBDHL + COA → a_3MBCOA + DLIPO | cell | - | - | -
R475 | a_3MBCOA + FAD → a_3MCCOA + FADH2 | cell | - | - | -
R476 | a_3HIVCOA ⇌ a_3MCCOA | cell | - | - | -
R479 | ATP + a_3MCCOA + HCO3 → ADP + PI + a_3MGCOA | cell | - | - | -
R474 | S2MBDHL + COA → a_2MBCOA + DLIPO | cell | - | - | -
R477 | a_2MP2ECOA → a_3HIBCOA | cell | - | - | -
R478 | a_3H2MBCOA → a_2MB2ECOA | cell | - | - | -
R480 | HIBUT + NAD ⇌ MMSA + NADH | cell | - | - | -
R162 | MMSA + COA + NAD → PPACOA + CO2 + NADH | cell | - | - | -
R482 | MMSA + NAD → MM + NADH | cell | - | - | -
R481 | a_3H2MBCOA + NAD ⇌ a_2MAACCOA + NADH | cell | - | - | -
R483 | COA + a_2MAACCOA → PPACOA + ACCOA | cell | - | - | -
R517 | N2SUCCGLU5SA + NAD ⇌ N2SUCCGLU + NADH | cell | - | - | -
R518 | N2SUCCGLU → GLU + SUCC | cell | - | - | -
R532 | N4AAB + NAD → a_4AABUT + NADH | cell | - | - | -
R533 | a_4AB + NADP → GABA + NADPH | cell | - | - | -
R535 | HCNS → GABA + HIS | cell | - | - | -
R553 | I4AA + NAD → I4AC + NADH | cell | - | - | -
R554 | a_5CM2HM → a_5C2O3E | cell | - | - | -
R557 | a_4MAAC → a_4FAAC | cell | - | - | -
R558 | a_34DHPEG + NAD ⇌ a_34DHMA + NADH | cell | - | - | -
R561 | DPHE → PHPYR + NH3 | cell | - | - | -
R564 | a_5HIAA + NAD → a_5HIAC + NADH | cell | - | - | -
R565 | I3AA + NAD → I3AC + NADH | cell | - | - | -
R566 | 2 a_3HAN + 2 O2 → CVN + 2 H2O2 | cell | - | - | -
R567 | a_2OAD + COA + NAD → GLUTCOA + CO2 + NADH | cell | - | - | -
R590 | AG → PHE + CO2 | cell | - | - | -
R605 | bAPA + NAD → bALA + NADH | cell | - | - | -
R607 | a_3SLALA → HTR + CO2 | cell | - | - | -
R608 | CYSTEATE → TR + CO2 | cell | - | - | -
R618 | ATP + SMET + TRNAMET → AMP + PPi + SMETTRNAMET | cell | - | - | -
R619 | ATP + SMET → PI + PPi + SeASMET | cell | - | - | -
R621 | ATP + SELNT ⇌ PPi + ASELNT | cell | - | - | -
R622 | ATP + ASELNT → ADP + a_3PASELNT | cell | - | - | -
R623 | CGS → CHD + GLC | cell | - | - | -
R625 | DGLN → DGLU + NH3 | cell | - | - | -
R661 | ACALA → ACMUR + ALA | cell | - | - | -
R668 | GTP → D6RP5P + Formate + PPi | cell | - | - | -
R669 | D6RP5P → A6RP5P + NH3 | cell | - | - | -
R670 | A6RP5P + NADPH → A6RP5P2 + NADP | cell | - | - | -
R671 | A6RP5P2 → A6RP + PI | cell | - | - | -
R700 | NAMN → NAMD + PI | cell | - | - | -
R707 | NAM → NAC + NH3 | cell | - | - | -
R708 | NADP + NADH → NADPH + NAD | cell | - | - | -
R709 | NAD + ATP → NADP + ADP | cell | - | - | -
R710 | NADP → NAD + PI | cell | - | - | -
R711 | NADPH + NAD ⇌ NADP + NADH | cell | - | - | -
R717 | ATP + NPCYS → ADP + a_4PPNCYS | cell | - | - | -
R718 | ATP + PTT → ADP + a_4PPNTE | cell | - | - | -
R725 | PTT → PNTO + CA | cell | - | - | -
R732 | GTP → Formate + AHTD | cell | - | - | -
R733 | AHTD → DHP + PPi + PI | cell | - | - | -
R734 | DHP → AHHMP + GLAL | cell | - | - | -
R735 | AHHMP + ATP → AMP + AHHMD | cell | - | - | -
R149 | GLAL + NAD → NADH + GLYCOLATE | cell | - | - | -
R748 | AHTD → PYTHP + H5P3O10 | cell | - | - | -
R773 | CIDA + ATP → ACDA + PPi + PI | cell | - | - | -
R782 | NADH + 2 ACIIIA → NAD + 2 CIIA | cell | - | - | -
R807 | ATP → ADP + PI | cell | - | - | -
R808 | IMALxt + ATP ⇌ IMAL + PI + ADP | cell | - | - | -
R099 | IMAL → 2 GLC | cell | - | - | -
R812 | MLTxt + ATP → MLT + ADP + PI | cell | - | - | -
R095 | MLT + MLTTR → GLC + MLTTTR | cell | - | - | -
R819 | a_2PGxt + ATP → a_2PG + ADP + PI | cell | - | - | -
R820 | a_3PGxt + ATP → a_3PG + ADP + PI | cell | - | - | -
R837 | GL3Pxt + ATP → GL3P + ADP + PI | cell | - | - | -
R840 | CO2xt ⇌ CO2 | cell | - | - | -
R845 | NH3xt ⇌ NH3 | cell | - | - | -
R847 | NO3xt + ATP → NO3 + ADP + PI | cell | - | - | -
R186 | NO3 + FEROC → FERIC + NO2 | cell | - | - | -
R187 | NO2 + 3 NADH → 3 NAD + NH3 | cell | - | - | -
R188 | NO2 + 3 NADPH → 3 NADP + NH3 | cell | - | - | -
R189 | NO2 + 6 FEROC → NH3 + 6 FERIC | cell | - | - | -
R846 | NO2 → NO2xt | cell | - | - | -
R848 | O2xt ⇌ O2 | cell | - | - | -
R854 | SLFxt + ATP → SLF + ADP + PI | cell | - | - | -
R855 | THIAMINxt + ATP → THIAMIN + ADP + PI | cell | - | - | -
R926 | PTRCxt + ATP → PTRC + ADP + PI | cell | - | - | -
R927 | SPRMDxt + ATP → SPRMD + ADP + PI | cell | - | - | -
R928 | UREAxt + ATP → Urea + ADP + PI | cell | - | - | -
R943 | VB12xt + ATP → VB12 + ADP + PI | cell | - | - | -
R524 | a_4HPRO + FAD → L1P3H5C + FADH2 | cell | - | - | -
R525 | L1P3H5C + NADH → a_4HPRO + NAD | cell | - | - | -
R526 | L1P3H5C + NADPH → a_4HPRO + NADP | cell | - | - | -
R527 | L1P3H5C + NAD → E4HGLU + NADH | cell | - | - | -
R529 | E4HGLU + NAD ⇌ a_4HGLUSA + NADH | cell | - | - | -
R528 | L1P3H5C + NADP → E4HGLU + NADPH | cell | - | - | -